EC 2.7.3.2: creatine kinase (BRENDA) (part 2 of 9)
Reaction: ATP + Creatine = ADP + phosphocreatine
Expression in Homo sapiens: up-regulated (CKB mRNA and protein levels are significantly higher in probands affected with autosomal dominant inherited anomaly CKBE) [Arnold 2012]
Localisation in Homo sapiens: cytoplasm [Wyss 1992, Gerhardt 1983, Roberts 1982, Lenz 2007, Lue 2010, Yang 2010, Zou 2017]; mitochondrion (accumulated in contact sites between inner and outer mitochondrial membrane) [Wyss 1992]; soluble [Wyss 1992, Horjus 2014]; mitochondrion [Grace 1983, Blum 1983, Gerhardt 1983, Walterscheid-Muller 1997, Schlattner 2000, McLeish 2005, Kanemitsu 2003, Yang 2010, Zou 2017]; cytosol [McLeish 2005]; cytosol (HaCaT cells express low levels of cytoplasmic creatine kinase (BB-CK) and high levels of mitochondrial creatine kinase (uMiCK). HeLa-S3 cells express high levels of cytoplasmic creatine kinase (BB-CK) and low levels of mitochondrial creatine kinase (uMiCK)) [Lenz 2007]; mitochondrion (mitochondrial isoform plays the most crucial role in maintaining cell viability by stabilizing contact sites between inner and outer mitochondrial membranse and maintaining local metabolic channeling) [Lenz 2007]; mitochondrion (HaCaT cells express low levels of cytoplasmic creatine kinase (BB-CK) and high levels of mitochondrial creatine kinase (uMiCK). HeLa-S3 cells express high levels of cytoplasmic creatine kinase (BB-CK) and low levels of mitochondrial creatine kinase (uMiCK). The mitochondrial CK isoform plays the most crucial role in maintaining cell viability by stabilizing contact sites between inner and outer mitochondrial membranes and maintaining local metabolite channeling, thus avoiding transition pore opening which eventually results in activation of caspase cell-death pathways) [Lenz 2007]; plasma membrane (under energy-compromised conditions, CKM is recruited to the plasma membrane and co-localizes with NCX1) [Yang 2010]; plasma membrane [Zou 2017]
Source tissue in Homo sapiens: aorta [Wyss 1992]; brain [Wyss 1992, Gerhardt 1983, Roberts 1982, Kanemitsu 2000, Mourad-Terzian 2000, Eliuk 2007, Buerklen 2007, Bong 2008, Lue 2010, Fan 2013, Gao 2010a, Lin 2013, Horjus 2014, Zou 2017]; heart [Wyss 1992, Grace 1983, Blum 1983, Gerhardt 1983, Roberts 1982, Witteveen 1974, Schneider 1988, Walterscheid-Muller 1997, Kanemitsu 2000, Kanemitsu 2003, Clarke 2019]; intestine [Wyss 1992]; liver [Wyss 1992]; overview tissue distribution of mitochondrial enzyme [Wyss 1992]; muscle (skeletal) [Wyss 1992, Vaidya 1984, Gerhardt 1983, Keutel 1972, Schneider 1988]; placenta [Wyss 1992]; retina [Wyss 1992]; spermatozoon [Wyss 1992, Banihani 2020]; heart (enzyme variants IIV) [Vaidya 1984]; muscle (enzyme variants I-IV) [Vaidya 1984]; skeletal muscle [Novak 2004, McLeish 2005, Feng 2013, Horjus 2014, Zou 2017, Cheng 2020]; serum (patient with ovarian hepatoid yolk sac tumor, an atypical ubiquitous mitochondrial enzyme form) [Kanemitsu 2003]; muscle [Wang 2006a, Feng 2007, Wang 2006b, Barschak 2006, Gao 2010a, Wu 2018]; HeLa cell [Buerklen 2007]; HaCaT cell (expresses low levels of cytoplasmic, high levels of mitochondrial creatine kinase. Targeting the dominating isoform by its siRNA has strong effect on overall enzyme activity. Inhibition of mitochondrial isoform causes a strong decline in cell viability and cell proliferation and also substantial alteration of mitochondrial morphology as well as mitochondrial membrane topology) [Lenz 2007]; HaCaT cell (HaCaT cells express low levels of cytoplasmic creatine kinase (BB-CK) and high levels of mitochondrial creatine kinase (uMiCK). HeLa-S3 cells express high levels of cytoplasmic creatine kinase (BB-CK) and low levels of mitochondrial creatine kinase (uMiCK)) [Lenz 2007]; HeLa-S3 cell (expresses high levels of cytoplasmic, low levels of mitochondrial creatine kinase. Targeting the dominating isoform by its siRNA has strong effect on overall enzyme activity. Inhibition of mitochondrial isoform causes a strong decline in cell viability and cell proliferation and also substantial alteration of mitochondrial morphology as well as mitochondrial membrane topology) [Lenz 2007]; HeLa-S3 cell (HaCaT cells express low levels of cytoplasmic creatine kinase (BB-CK) and high levels of mitochondrial creatine kinase (uMiCK). HeLa-S3 cells express high levels of cytoplasmic creatine kinase (BB-CK) and low levels of mitochondrial creatine kinase (uMiCK)) [Lenz 2007]; peripheral blood [Vissing 2008]
Source tissue in Homo sapiens: blood serum [Arnold 2012]; leukocyte (CKB mRNA and protein levels are significantly higher in probands affected with autosomal dominant inherited anomaly CKBE) [Arnold 2012]; platelet (CKB mRNA and protein levels are significantly higher in probands affected with autosomal dominant inherited anomaly CKBE) [Arnold 2012]; heart (human heart cDNA library is used) [Yang 2010]; blood plasma (the inter-individual variation in creatine kinase activity in the general population is wide, ranging from below 25 to up to 5000 IU/L5, with particularly high levels in men and in persons of African ancestry) [Horjus 2014]; cardiac muscle [Horjus 2014, Zou 2017]; high creatine kinase activity commonly occurs after exercise and in patients with damage of CK-rich tissue, including cardiac muscle, brain, and skeletal muscle [Horjus 2014]; myocardium [Clarke 2019]
Variants in Homo sapiens: DeltaH65 (affinity to substrates almost like wild type enzyme, very little stability) [Mourad-Terzian 2000]; DeltaH65P66 (8-fold decreased affinity for creatine phosphate) [Mourad-Terzian 2000]; I69A (site-directed mutagenesis, altered substrate specificity compared to the wild-type enzyme) [Novak 2004]; I69L (site-directed mutagenesis, altered substrate specificity compared to the wild-type enzyme) [Novak 2004]; I69V (site-directed mutagenesis, altered substrate specificity compared to the wild-type enzyme) [Novak 2004]; V325A (site-directed mutagenesis, altered substrate specificity compared to the wild-type enzyme, mutant shows a slight preference for cyclocreatine, i.e. 1-carboxymethy-2-iminoimidazolidine, as substrate) [Novak 2004]; V325E (site-directed mutagenesis, altered substrate specificity compared to the wild-type enzyme, mutant shows a more than 100fold higher preference for N-ethylglycocyamine as substrate compared to creatine, highly reduced activity with other substrates compared to the wild-type enzyme) [Novak 2004]; C283S/S285C (pKa value of active site cysteine increase by 1 pH unit) [Wang 2006a]; P284A (pKa value of active site cysteine increase by 1.2 pH units) [Wang 2006a]; S285A (pKa value of active site cysteine increase by 1 pH unit) [Wang 2006a]; D54G (mutation identified in acute myocardial infarction patient, mutant shows substantially decreased activity, substrate binding affinity and stability) [Feng 2007]; D54G (the mutant enzyme has substantially decreased activity, substrate binding affinity and stability. Spectroscopic experiments indicate that the mutation impairs the structure of creatine kinase, which results in a partially unfolded state with more hydrophobic exposure and exposed Trp residues. The inability to fold to the functional compact state makes the mutant be prone to aggregate upon microenvironmental stresses, and might gradually decrease the creatine kinase level of the acute myocardial infarction patient) [Feng 2007]; expression of enzyme in Escherichia coli results in four different isoforms having similar kinetic parameters and identical bands on SDS-PAGE but different anodal mobility on non-denaturing gels. Cause of isoform formation may be deamidation of asparagine or glutamine residues [Wang 2006b]; A267H (Km and kcat values similar to wild-type, T0.5 (°C): 56.9 (wild-type: 56.9°C)) [Gao 2010b]; A329S (Km and kcat values similar to wild-type, T0.5 (°C): 56.6 (wild-type: 56.9°C)) [Gao 2010b]
Variants in Homo sapiens: C146N (Km and kcat values similar to wild-type, T0.5 (°C): 52.4 (wild-type: 56.9°C)) [Gao 2010b]; D189A (Km values 2-3fold decreased compared to wild-type, kcat 30% decreased compared to wild-type, T0.5 (°C): 57 (wild-type: 56.9°C)) [Gao 2010b]; E46Q (Km values 2-3fold decreased compared to wild-type, kcat 30% decreased compared to wild-type, T0.5 (°C): 50.1 (wild-type: 56.9°C)) [Gao 2010b]; K304T (Km and kcat values similar to wild-type, T0.5 (°C): 57.1 (wild-type: 56.9°C)) [Gao 2010b]; L36K (Km and kcat values similar to wild-type, T0.5 (°C): 47.3 (wild-type: 56.9°C)) [Gao 2010b]; Q185E (Km values 2-3fold decreased compared to wild-type, kcat 30% decreased compared to wild-type, T0.5 (°C): 56.4 (wild-type: 56.9°C)) [Gao 2010b]; S205A (Km and kcat values similar to wild-type, T0.5 (°C): 58.1 (wild-type: 56.9°C)) [Gao 2010b]; E226Q (catalytic site mutants which show no detectable creatine kinase activity demonstrate that enzymatic activity is not required for the regulation of NCX1 activity) [Yang 2010]; E227L (catalytic site mutants which show no detectable creatine kinase activity demonstrate that enzymatic activity is not required for the regulation of NCX1 activity) [Yang 2010]; E231Q (catalytic site mutants which show no detectable creatine kinase activity demonstrate that enzymatic activity is not required for the regulation of NCX1 activity) [Yang 2010]; E232L (catalytic site mutants which show no detectable creatine kinase activity demonstrate that enzymatic activity is not required for the regulation of NCX1 activity) [Yang 2010]; using chimeric mutants it is shown that C terminus of mitochondrial creatine kinase (sMiCK) and muscle creatine kinase (CKM) is required for the regulation of NCX1 activity [Yang 2010]; S123A (mutation analysis show that a putative PKC phosphorylation site on sMiCK and CKM is required for the regulation of NCX1 activity: S123A mutant fails to produce a recovery in the decreased NCX1 activity under energy-compromised conditions) [Yang 2010]; S128A (mutation analysis show that a putative PKC phosphorylation site on sMiCK and CKM is required for the regulation of NCX1 activity: S123A mutant fails to produce a recovery in the decreased NCX1 activity under energy-compromised conditions) [Yang 2010]; T277V (autophosphorylation site mutant shows that autophosphorylation is not required for the regulation of NCX1 activity) [Yang 2010]; T282V (autophosphorylation site mutant shows that autophosphorylation is not required for the regulation of NCX1 activity) [Yang 2010]
Variants in Homo sapiens: T284V (autophosphorylation site mutant shows that autophosphorylation is not required for the regulation of NCX1 activity) [Yang 2010]; T289V (autophosphorylation site mutant shows that autophosphorylation is not required for the regulation of NCX1 activity) [Yang 2010]; T322V (autophosphorylation site mutant shows that autophosphorylation is not required for the regulation of NCX1 activity) [Yang 2010]; T327V (autophosphorylation site mutant shows that autophosphorylation is not required for the regulation of NCX1 activity) [Yang 2010]; construction of a Fc-III-tagged GFP fusion muscle creatine kinase (CK) as a model system to investigate effects of the Fc-III tag on activities and stabilities of recombinantly expressed multicysteine-containing proteins. The Fc-III tag has no adverse effects on the fluorescence of GFP and reduces the occurrence of GFP misfolding due to incorrect Cys oxidation compared with the His-tagged protein. Activity and stability of the Fc-III-tagged creatine kinase is slightly lower than that of the tag-free creatine kinase, but is higher than that of the His-tagged creatine kinase as determined by the ratio of the oxidized versus reduced CK. A major portion of His-tagged CK is in its oxidized form, while that of the Fc-III-tagged CK is in its reduced form. A folding model of CK with different tags is proposed, overview. The decrease of the activity of CK may attribute to the tag-induced changes of the tertiary structures of the targeted proteins [Feng 2013]; D326A (the mutant displays obviously loss of activity, substrate synergism and stability as compared to the wild type enzyme) [Wu 2018]; D326A (the mutant enzyme displays strong loss of activity, substrate synergism and stability with partially unfolded state and aggregation) [Wu 2018]; D326E (the mutant displays obviously loss of activity, substrate synergism and stability as compared to the wild type enzyme) [Wu 2018]; D326E (the mutant enzyme displays loss of activity) [Wu 2018]; H66P (the mutant displays obviously loss of activity, substrate synergism and stability as compared to the wild type enzyme) [Wu 2018]; H66P (the mutant enzyme displays strong loss of activity, substrate synergism and stability with partially unfolded state and aggregation) [Wu 2018]; H66P/D326A (the mutant displays obviously loss of activity, substrate synergism and stability as compared to the wild type enzyme) [Wu 2018]; H66P/D326A (the mutant enzyme displays severe loss of activity, substrate synergism and stability) [Wu 2018]
Variants in Homo sapiens: H66R (the mutant displays obviously loss of activity, substrate synergism and stability as compared to the wild type enzyme) [Wu 2018]; H66R (the mutant enzyme displays loss of activity) [Wu 2018]
Subunits in Homo sapiens: dimer (2 * 41000, SDS-PAGE) [Grace 1983]; dimer (2 * 42000, SDS-PAGE) [Blum 1983]; dimer (2 * 43600, SDS-PAGE, but also octamer, electron microscopy) [Walterscheid-Muller 1997]; octamer (8 * 43600, SDS-PAGE, but also dimer, electron microscopy) [Walterscheid-Muller 1997]; dimer (2 * 43000, SDS-PAGE, but also octamer) [Schlattner 2000]; octamer (8 * 43000, SDS-PAGE, also as dimer) [Schlattner 2000]; dimer (2 * 40000-44000, mature cytosolic isozymes) [McLeish 2005]; octamer (8 * 40000-44000, mature mitochondrial isozymes, can dissociate to dimers dependent on conditions) [McLeish 2005]; recurrent interaction of brain-type enzyme isoform with cis-Golgi matrix protein GM130. GM130 and creatine kinase co-localize specifically in a transient fashion during early prophase of mitosis, when GM130 plays an important role in Golgi apparatus fragmentation [Buerklen 2007]; homodimer [Lue 2010]; formation of the disulfide bond between the C74 and the C146 residues in the oxidized form [Feng 2013]; heterodimer [Zou 2017]; heterodimer (1 * 47200 + 1 * 43600, calculated from amino acid sequence) [Zou 2017]
Molecular weight in Homo sapiens: overview [Wyss 1992]; 41000 Da (2 * 41000, SDS-PAGE) [Grace 1983]; 42000 Da (2 * 42000, SDS-PAGE) [Blum 1983]; 84000-85000 Da (isozyme MiMi-CK, sedimentation equilibrium centrifugation, gel filtration) [Blum 1983]; 43600 Da (8 * 43600, SDS-PAGE, but also dimer, electron microscopy) [Walterscheid-Muller 1997]; 43600 Da (2 * 43600, SDS-PAGE, but also octamer, electron microscopy) [Walterscheid-Muller 1997]; 79700 Da (and also 371000, gel filtration) [Walterscheid-Muller 1997]; 371000 Da (and also 79700, gel filtration) [Walterscheid-Muller 1997]; 43000 Da (8 * 43000, SDS-PAGE, also as dimer) [Schlattner 2000]; 43000 Da (2 * 43000, SDS-PAGE, but also octamer) [Schlattner 2000]; 86000 Da (gel filtration, also 346000) [Schlattner 2000]; 346000 Da (gel filtration, also 86000) [Schlattner 2000]; 78500-85100 Da (cytosolic muscle isozyme) [McLeish 2005]; 85300 Da (wild-type hMMCK) [Gao 2010a]; 86200 Da (wild-type hMMCK) [Gao 2010a]; 43000 Da (gel filtration) [Zou 2017]; 86000 Da (gel filtration) [Wu 2018]
pH optimum in Homo sapiens: 6-7 (synthesis of ATP) [Wyss 1992]; 7.5-9 (synthesis of phosphocreatine) [Wyss 1992]; 6.7 (synthesis of MgATP2-) [Blum 1983]; 8.7 (synthesis of phosphocreatine) [Blum 1983]; 9 (assay at) [Novak 2004, Feng 2013]; 7-9 (assay at) [McLeish 2005]; 8 (assay at) [Fan 2013]
pH range in Homo sapiens: 5-9 [Kanemitsu 2003]
Temperature optimum in Homo sapiens: 30 °C (assay at) [Novak 2004]; 37 °C (assay at) [Kanemitsu 2003]; 25 °C (assay at) [Fan 2013, Feng 2013]; 36 °C [Gao 2010b]
pI in Homo sapiens: mitochondrial enzymes, overview [Wyss 1992]; 6.2 (isoelectric focusing, enzyme variant IV) [Vaidya 1984]; 6.4 (isoelectric focusing, enzyme variant IV) [Vaidya 1984]; 6.7 (isoelectric focusing, enzyme variant III) [Vaidya 1984]; 6.9 (isoelectric focusing, enzyme variant II) [Vaidya 1984]; 7.2 (isoelectric focusing, enzyme variant I) [Vaidya 1984]; 7.44 (isoelectric focusing, dimeric form) [Walterscheid-Muller 1997]; 8.3 (isoelectric focusing, octameric form) [Walterscheid-Muller 1997]; 7.5 (isoelectric focusing, dimeric form) [Schlattner 2000]; 7.7 (isoelectric focusing, octameric form) [Schlattner 2000]; 6.55-6.95 (isoelectric focusing, dimeric sarcomeric isoform) [Kanemitsu 2000]; 6.6 (isoelectric focusing, dimeric ubiquitous isoform) [Kanemitsu 2000]; 7.1 (isoelectric focusing, octameric sarcomeric isoform) [Kanemitsu 2000]; 7.1 (isoelectric focusing, octameric ubiquitous isoform) [Kanemitsu 2000]; the mitochondrial isozymes, a ubiquitous MiU-CK and a sarcomeric MiS-CK differ in their pI and ar therefore also termed the acidic and basic isozymes [McLeish 2005]; the enzyme from serum of a patient with ovarian hepatoid yolk sac tumor shows an atypical pI value compared to enzyme from other, healthy tissue, overview [Kanemitsu 2003]; 6.8 (several bands in serum of a patient with ovarian hepatoid yolk sac tumor, atypical ubiquitous mitochondrial enzyme, isoelectric focusing) [Kanemitsu 2003]; 6.9 (ubiquitous mitochondrial enzyme, 2 bands at pH 6.9 and pH 7.0 in isoelectric focusing) [Kanemitsu 2003]; 7 (ubiquitous mitochondrial enzyme, 2 bands at pH 6.9 and pH 7.0 in isoelectric focusing) [Kanemitsu 2003]; 7-7.8 (several bands in serum of a patient with ovarian hepatoid yolk sac tumor, atypical ubiquitous mitochondrial enzyme, isoelectric focusing) [Kanemitsu 2003]
pH stability in Homo sapiens: 4.5-10.5 (rapid inactivation above and below) [Blum 1983]; comparison of various enzymes of various sources [Keutel 1972]
Thermal stability in Homo sapiens: comparison of various enzymes of various sources [Keutel 1972]; 45 °C (20 min, 80% residual activity for sarcomeric isoform, 90% residual activity for ubiquotous isoform) [Kanemitsu 2000]; 45 °C (20 min, 88.1% remaining activity of the atypical ubiquitous mitochondrial enzyme, 89.6% remaining activity of the typical ubiquitous mitochondrial enzyme) [Kanemitsu 2003]; 36 °C (mutant D54G, melting temperature) [Feng 2007]; 37 °C (midpoint temperature of thermal inactivation of mutant enzyme D54G is 36.5°C) [Feng 2007]; 45 °C (10 min, mutant enzyme D54G is completely inactivated) [Feng 2007]; 48 °C (wild-type, stable up to 48°C) [Feng 2007]; 48 °C (10 min, the activity of wild-type enzyme has no significant changes after heat treatment at temperatures below 48°C) [Feng 2007]; 52 °C (wild-type, melting temperature) [Feng 2007]; 53 °C (midpoint temperature of thermal inactivation of wild-type enzyme is 52.5°C) [Feng 2007]; 58 °C (wild-type, complete loss of activity) [Feng 2007]; 58 °C (10 min, complete loss of activity above) [Feng 2007]; 42.2 °C (T0.5: 42.2°C wild-type hBBCK) [Gao 2010a]; 48 °C (wild-type hBBCK gets completely inactivated above 48°C) [Gao 2010a]; 52 °C (T0.5: 52°C hybrid form consisting of muscle and brain creatine kinase isoforms) [Gao 2010a]; 57.2 °C (T0.5: 57.2°C wild-type hMMCK) [Gao 2010a]; 62 °C (wild-type hMMCK gets completely inactivated above 62°C) [Gao 2010a]; 56.9 °C (muscle-type creatine kinase of Danio rerio is less stable compared to human muscle-type creatine kinase, T0.5: 56.9°C) [Gao 2010b]; 52 °C (the recombinant enzymes are stable upto 50°C, the recombinant His-tagged and Fc-III-tagged enzymes show similar heat-resistance and are less stable than that of the tag-free enzyme. They start to lose their activities at 52°C and are relatively less active at the same denaturing temperature than tag-free enzyme. The DELTAT0.5 value of the tag-free enzyme is about 58°C and that of the tagged enzyme is around 57°C) [Feng 2013]; 25-60 °C (the wild type enzyme remains stable after 10 min at 25-45°C. The activity drops to about 70% and after 10 min at 50°C. The enzyme is almost completely inactive after 10 min at 60°C) [Wu 2018]; 25-65 °C (the activity of the wild type enzyme has few changes after heat treatment for 10 min at temperatures below 48°C. A steep decrease of activity is observed between 48°C and 60°C) [Wu 2018]
Stability in Homo sapiens: polyethylene glycol 2000 (PEG 2000) and dextran 70 are used as model crowding agents to examine the effects of macromolecular crowding on the inactivation of recombinant HBCK (rHBCK) during denaturation by GdnHCl. Both PEG 2000 and dextran 70 have a protective effect on the inactivation of rHBCK induced by GdnHCl at 25°C. The presence of PEG 2000 results in the retention of 35.33% of rHBCK activity after 4 h of inactivation, while no rHBCK activity is observed after denaturation in the absence of macromolecular crowding agents. The presence of PEG 2000 and dextran 70 at a concentration of 100 g/l can decelerate the k2 value of the slow track to 21 and 33%, respectively, in comparison to values obtained in the absence of crowding agents [Fan 2013]; a His6-tag portion has no effect on the enzyme activity [Wu 2018]
Storage in Homo sapiens: 4°C, pH 7.0, 1 mM dithiothreitol or 14 mM 2-mercaptoethanol, at least 3 months [Blum 1983]; -80°C, TAP-purified recombinant isoform CK-MB in 50% (v/v) glycerol, 64 weeks, no loss of activity [Zou 2017]; -80°C, all the samples with 500, 250, and 20 U/l enzyme activity or with 300, 100, and 20 ng/ml mass concentration in 50% (v/v) glycerol, 64 weeks, no loss of activity [Zou 2017]
Crystal structure in Homo sapiens: overview: electron microscopy, X-ray crystallography [Wyss 1992]; isozyme MiMi-CK [Blum 1983]; ubiquituos mitochondrial isoform [Eder 2000]; muscle isoform [Tang 1999]; crystal structure analysis of muscle-type cytosolic isozyme, and of ubiquitous mitochondrial isozyme, and of cytosolic brain type isozyme [McLeish 2005]; crystallized at 22°C using PEG 4000 as a precipitant. X-ray diffraction data are collected to 2.2 A resolution using synchrotron radiation. The crystals belong to the tetragonal space group P4(3)2(1)2, with cell parameters of a = b = 97.963, c = 164.312 A, and alpha = beta = gamma = 90°. The symmetric unit contains two molecules of creatine kinase [Bong 2008]
Cloning in Homo sapiens: brain isoform [Mourad-Terzian 2000]; expression of wild-type and mutant enzymes in Escherichia coli strain BL21(DE3) [Novak 2004]; expression in Escherichia coli, mostly in insoluble form, after optimization of the conditions the enzyme does not aggregate and shows multi-kinetic phases [Hahn 2003]; overexpressed as a soluble form in Escherichia coli [Bong 2008]; expressed in Escherichia coli [Fan 2013, Gao 2010a, Gao 2010b]; recombinant expression of Fc-III-tagged enzyme and of His-tagged enzyme in Escherichia coli strain BL21 (DE3)-plysS, respectively, the Fc-III-tagged GFP-fusion muscle creatine kinase is used as a model system to investigate effects of the Fc-III tag on activities and stabilities of recombinantly expressed multicysteine-containing proteins [Feng 2013]; expressed in Escherichia coli BL21(DE3) cells [Zou 2017, Wu 2018]; expressed in Escherichia coli BL21 cells [Wu 2018]
Purification in Homo sapiens: overview [Wyss 1992]; 5 varieties of isozyme MM-CK [Vaidya 1984]; preparation of catalytically active hybrids of brain and muscle enzymes [Keutel 1972]; recombinant wild-type and mutant enzymes from Escherichia coli strain Bl21(DE3) [Novak 2004]; typical ubiquitous mitochondrial enzyme from heart muscle tissue, atypical ubiquitous mitochondrial from serum [Kanemitsu 2003]; recombinant Fc-III-tagged enzyme from Escherichia coli strain BL21 (DE3)-plysS by IgG-Fc immunoaffinity chromatography, recombinant His-tagged enzyme from Escherichia coli strain BL21 (DE3)-plysS by nickel affinity chromatography [Feng 2013]; Ni-NTA column chromatography and His GraviTrap column chromatography [Zou 2017]; Ni-NTA resin affinity column chromatography, His GraviTrap column chromatography, and streptavidin magnetic resin chromatography [Zou 2017]; affinity chromatography [Wu 2018]
Renaturation in Homo sapiens: reactivators are thiols, like N-acetylcysteine, beta-mercaptoethanol, dithiothreitol, monothioglycerol, glutathione [Gerhardt 1983]; insoluble recombinant enzyme from Escherichia coli by 6 M urea, unfolding shows biphasic kinetic courses, aggregation during refolding follows first-order kinetics, refolding intermediates are stabilized by NaCl, refolded enzyme shows high specific activity [Hahn 2003]
Application in Homo sapiens: medicine (possible roles in pathology) [Wyss 1992]; medicine (enzyme properties relevant for analysis) [Gerhardt 1983]; diagnostics (enzyme is clinically important as an indicator of myocardial and skeletal muscle disorders and for the diagnosis of acute myocardial infarction) [McLeish 2005]; medicine (levels of both free and protein-bound 4-hydroxy-2-nonenal are increased in alzheimers disease brain. 4-Hydroxy-2-nonenal inhibitis creatine kinase dose-dependently and forms adducts with specific amino acids including the active site residues H66, H191, C283, and H296) [Eliuk 2007]; medicine (ethylmalonic acid accumulates in patients affected by short-chain acyl-CoA dehydrogenase deficiency and other diseases. Ethylmalonic acid inhibits the activity of respiratory chain complexes and also inhibits creatine kinase at concentrations o 1 mM and 5 mM and may therefore compromise energy metabolism in skeletal muscle) [Barschak 2006]; medicine (increased troponin I levels in the presence of rest pain and normal creatine kinase is not a spurious finding, but may actually be a marker of advanced coronary artery disease. However, some of these patients may also have nonsignificant coronary artery disease) [Gruberg 2008]; medicine (mutations in the dysferlin gene cause several muscular dystrophy phenotypes including limb girdle 2B, Miyoshi myopathy, and distal anterior compartment myopathy. These disorders are characterized by autosomal recessive inheritance, early adult onset, and elevated levels of serum creatine kinase) [Illa 2007]; medicine (strategies aimed at increasing isozyme CKB expression might lead to the development of therapeutic treatments for Huntington's disease) [Lin 2013]; medicine (changes in the kinetics of the creatine kinase shuttle are sensitive markers of cardiac energetics) [Clarke 2019]
Names used in Homo sapiens: the enzyme is a member of the phosphagen kinase superfamily of enzymes [Novak 2004]; ATP-creatine transphosphorylase [McLeish 2005]; the enzyme is a member of the phosphagen (guanidino) kinase family [McLeish 2005]; creatine N-phosphotransferase [Kanemitsu 2003]; BB-CK [Lenz 2007]; uMiCK [Lenz 2007]; BB-CK (brain-type cytosolic isoform of creatine kinase) [Bong 2008]; creatine kinase [Vissing 2008, Arnold 2012]; plasma creatine kinase [Vissing 2008, Horjus 2014]; ATP: creatine N-phosphotransferase [Lue 2010]; brain creatine kinase [Lue 2010, Gao 2010a]; CK-BB [Lue 2010]; recombinant human brain-type creatine kinase [Fan 2013]; rHBCK [Fan 2013]; hBBCK [Gao 2010a]; hMMCK [Gao 2010a, Gao 2010b]; muscle creatine kinase [Gao 2010a, Cheng 2020]; muscle-type creatine kinase [Gao 2010b, Yang 2010, Cheng 2020]; CKM [Yang 2010]; mitochondrial creatine kinase [Yang 2010]; sMiCK [Yang 2010]; brain-type creatine kinase [Lin 2013]; ckb [Lin 2013]; CK MM [Horjus 2014]; creatine kinase M-type [Horjus 2014]; CK-MB (isozyme) [Zou 2017]; CK-MB (isoform) [Zou 2017]; creatine kinase-MB (isozyme) [Zou 2017]; CK-MM [Cheng 2020]; M-CK [Wu 2018]

References:
[Wyss 1992] Wyss, M.; Smeitink, J.; Wevers, R.A.; Wallimann, T. Mitochondrial creatine kinase: a key enzyme of aerobic energy metabolism (1992), Biochim. Biophys. Acta, 1102, 119-166.
[Vaidya 1984] Vaidya, H.; Dietzler, D.N.; Leykam, J.F.; Ladenson, J.H. Purification of five creatine kinase-MM variants from human heart and skeletal muscle (1984), Biochim. Biophys. Acta, 790, 230-237.
[Grace 1983] Grace, A.M.; Perryman, M.B.; Roberts, R. Purification and characterization of human mitochondrial creatine kinase. A single enzyme form (1983), J. Biol. Chem., 258, 15346-15354.
[Blum 1983] Blum, H.E.; Deus, B.; Gerok, W. Mitochondrial creatine kinase from human heart muscle: purification and characterization of the crystallized isoenzyme (1983), J. Biochem., 94, 1247-1257.
[Gerhardt 1983] Gerhardt, W. Creatine kinase (1983), Methods Enzym. Anal. ,3rd Ed. (Bergmeyer,H. U. ,ed. ), 3, 508-510.
[Roberts 1982] Roberts, R. Purification of human and canine creatine kinase isozymes (1982), Methods Enzymol., 90, 185-195.
[Witteveen 1974] Witteveen, S.A.G.J.; Sobel, B.E.; DeLuca, M. Kinetic properties of the isoenzymes of human creatine phosphokinase (1974), Proc. Natl. Acad. Sci. USA, 71, 1384-1387.
[Keutel 1972] Keutel, H.J.; Okabe, K.; Jacobs, H.K.; Ziter, F.; Maland, L.; Kuby, S.A. Studies on adenosine triphosphate transphosphorylases. XI. Isolation of the crystalline adenosine triphosphate-creatine transphosphorylases from the muscle and brain of man, calf, and rabbit; and a preparation of their enzymatically active hybrids (1972), Arch. Biochem. Biophys., 150, 648-678.
[Schneider 1988] Schneider, C.; Stull, G.A.; Apple, F.S. Kinetic characterization of human heart and skeletal muscle CK isoenzymes (1988), Enzyme, 39, 220-226.
[Walterscheid-Muller 1997] Walterscheid-Muller, U.; Braun, S.; Salvenmoser, W.; Meffert, G.; Dapunt, O.; Gnaiger, E.; Zierz, S.; Margreiter, R.; Wyss, M. Purification and characterization of human sarcomeric mitochondrial creatine kinase (1997), J. Mol. Cell. Cardiol., 29, 921-927.
[Schlattner 2000] Schlattner, U.; Eder, M.; Dolder, M.; Khuchua, Z.A.; Strauss, A.W.; Wallimann, T. Divergent enzyme kinetics and structural properties of the two human mitochondrial creatine kinase isoenzymes (2000), Biol. Chem., 381, 1063-1070.
[Kanemitsu 2000] Kanemitsu, F.; Mizushima, J.; Kageoka, T.; Okigaki, T.; Taketa, K.; Kira, S. Characterization of two types of mitochondrial creatine kinase isolated from normal human cardiac muscle and brain tissue (2000), Electrophoresis, 21, 266-270.
[Mourad-Terzian 2000] Mourad-Terzian, T.; Steghens, J.P.; Min, K.L.; Collombel, C.; Bozon, D. Creatine kinase isoenzymes specificities: histidine 65 in human CK-BB, a role in protein stability, not in catalysis (2000), FEBS Lett., 475, 22-26.
[Eder 2000] Eder, M.; Fritz-Wolf, K.; Kabsch, W.; Wallimann, T.; Schlattner, U. Crystal structure of human ubiquitous mitochondrial creatine kinase (2000), Proteins, 39, 216-225.
[Tang 1999] Tang, L.; Zhou, H.M.; Lin, Z.J. Crystallization and preliminary X-ray analysis of human muscle creatine kinase (1999), Acta Crystallogr. Sect. D, 55, 669-670.
[Novak 2004] Novak, W.R.P.; Wang, P.F.; McLeish, M.J.; Kenyon, G.L.; Babbitt, P.C. Isoleucine 69 and valine 325 form a specificity pocket in human muscle creatine kinase (2004), Biochemistry, 43, 13766-13774.
[McLeish 2005] McLeish, M.; Kenyon, G. Relating structure to mechanism in creatine kinase (2005), Crit. Rev. Biochem. Mol. Biol., 40, 1-20.
[Kanemitsu 2003] Kanemitsu, F.; Kageoka, T.; Kira, S. Mitochondrial creatine kinase with atypical pI values detected in serum of a patient with ovarian hepatoid yolk sac tumor (2003), J. Chromatogr. B, 783, 191-197.
[Hahn 2003] Hahn, H.S.; Park, Y.D.; Lee, J.R.; Park, K.H.; Kim, T.J.; Yang, J.M.; Hahn, M.J. Aggregation and folding of recombinant human creatine kinase (2003), J. Protein Chem., 22, 563-570.
[Wang 2006a] Wang, P.F.; Flynn, A.J.; Naor, M.M.; Jensen, J.H.; Cui, G.; Merz, K.M.; Kenyon, G.L.; McLeish, M.J. Exploring the role of the active site cysteine in human muscle creatine kinase (2006), Biochemistry, 45, 11464-11472.
[Eliuk 2007] Eliuk, S.M.; Renfrow, M.B.; Shonsey, E.M.; Barnes, S.; Kim, H. Active site modifications of the brain isoform of creatine kinase by 4-hydroxy-2-nonenal correlate with reduced enzyme activity: mapping of modified sites by Fourier transform-ion cyclotron resonance mass spectrometry (2007), Chem. Res. Toxicol., 20, 1260-1268.
[Feng 2007] Feng, S.; Zhao, T.J.; Zhou, H.M.; Yan, Y.B. Effects of the single point genetic mutation D54G on muscle creatine kinase activity, structure and stability (2007), Int. J. Biochem. Cell Biol., 39, 392-401.
[Wang 2006b] Wang, P.F.; Kenyon, G.L.; McLeish, M.J. Heterogeneity of Escherichia coli-expressed human muscle creatine kinase (2006), IUBMB Life, 58, 421-428.
[Barschak 2006] Barschak, A.G.; Ferreira, G.D.; Andre, K.R.; Schuck, P.F.; Viegas, C.M.; Tonin, A.; Filho, C.S.; Wyse, A.T.; Wannmacher, C.M.; Vargas, C.R.; Wajner, M. Inhibition of the electron transport chain and creatine kinase activity by ethylmalonic acid in human skeletal muscle (2006), Metab. Brain Dis., 21, 11-19.
[Buerklen 2007] Buerklen, T.S.; Hirschy, A.; Wallimann, T. Brain-type creatine kinase BB-CK interacts with the Golgi matrix protein GM130 in early prophase (2007), Mol. Cell. Biochem., 297, 53-64.
[Lenz 2007] Lenz, H.; Schmidt, M.; Welge, V.; Kueper, T.; Schlattner, U.; Wallimann, T.; Elsaesser, H.P.; Wittern, K.P.; Wenck, H.; Staeb, F.; Blatt, T. Inhibition of cytosolic and mitochondrial creatine kinase by siRNA in HaCaT- and HeLaS3-cells affects cell viability and mitochondrial morphology (2007), Mol. Cell. Biochem., 306, 153-162.
[Gruberg 2008] Gruberg, L.; Sudarsky, D.; Kerner, A.; Hammerman, H.; Kapeliovich, M.; Beyar, R. Troponin-positive, CK-MB-negative acute myocardial infarction: clinical, electrocardiographic and angiographic characteristics (2008), J. Invasive Cardiol., 20, 125-128.
[Bong 2008] Bong, S.M.; Moon, J.H.; Jang, E.H.; Lee, K.S.; Chi, Y.M. Overexpression, purification, and preliminary X-ray crystallographic analysis of human brain-type creatine kinase (2008), J. Microbiol. Biotechnol., 18, 295-298.
[Illa 2007] Illa, I.; De Luna, N.; Dominguez-Perles, R.; Rojas-Garcia, R.; Paradas, C.; Palmer, J.; Marquez, C.; Gallano, P.; Gallardo, E. Symptomatic dysferlin gene mutation carriers: characterization of two cases (2007), Neurology, 68, 1284-1289.
[Vissing 2008] Vissing, K.; Overgaard, K.; Nedergaard, A.; Fredsted, A.; Schjerling, P. Effects of concentric and repeated eccentric exercise on muscle damage and calpain-calpastatin gene expression in human skeletal muscle (2008), Eur. J. Appl. Physiol., 103, 323-332.
[Lue 2010] Lue, Z.R.; Oh, S.H.; Zhou, S.S.; Zou, H.C.; Park, D.; Park, S.J.; Zhou, H.W.; Bhak, J.; Park, Y.D.; Zou, F. Structural analysis and inhibitory Kinetics of brain type creatine kinase by sodium dodecyl sulfate (2010), Appl. Biochem. Biotechnol., 160, 831-842.
[Fan 2013] Fan, Y.Q.; Liu, H.J.; Li, C.; Luan, Y.S.; Yang, J.M.; Wang, Y.L. Inactivation of recombinant human brain-type creatine kinase during denaturation by guanidine hydrochloride in a macromolecular crowding system (2013), Appl. Biochem. Biotechnol., 169, 268-280.
[Arnold 2012] Arnold, H.; Wienker, T.; Hoffmann, M.; Scheuerbrandt, G.; Kemp, K.; Bugert, P. High levels of brain-type creatine kinase activity in human platelets and leukocytes: A genetic anomaly with autosomal dominant inheritance (2012), Blood Cells Mol. Dis., 48, 62-67.
[Gao 2010a] Gao, Y.S.; Zhao, T.J.; Chen, Z.; Li, C.; Wang, Y.; Yan, Y.B.; Zhou, H.M. Isoenzyme-specific thermostability of human cytosolic creatine kinase (2010), Int. J. Biol. Macromol., 47, 27-32.
[Gao 2010b] Gao, Y.S.; Wang, Y.; Li, C.; Chen, Z.; Yan, Y.B.; Zhou, H.M. Dissecting the key residues crucial for the species-specific thermostability of muscle-type creatine kinase (2010), Int. J. Biol. Macromol., 47, 366-370.
[Yang 2010] Yang, Y.C.; Fann, M.J.; Chang, W.H.; Tai, L.H.; Jiang, J.H.; Kao, L.S. Regulation of sodium-calcium exchanger activity by creatine kinase under energy-compromised conditions (2010), J. Biol. Chem., 285, 28275-28285.
[Lin 2013] Lin, Y.S.; Cheng, T.H.; Chang, C.P.; Chen, H.M.; Chern, Y. Enhancement of brain-type creatine kinase activity ameliorates neuronal deficits in Huntingtons disease (2013), Biochim. Biophys. Acta, 1832, 742-753.
[Feng 2013] Feng, S.; Gong, Y.; Adilijiang, G.; Deng, H. Effects of the Fc-III tag on activity and stability of green fluorescent protein and human muscle creatine kinase (2013), Protein Sci., 22, 1008-1015.
[Horjus 2014] Horjus, D.L.; Nieuwland, R.; Boateng, K.B.; Schaap, M.C.; van Montfrans, G.A.; Clark, J.F.; Sturk, A.; Brewster, L.M. Creatine kinase inhibits ADP-induced platelet aggregation (2014), Sci. Rep., 4, 6551.
[Banihani 2020] Banihani, S.A.; Khasawneh, F.H. Effect of lansoprazole on DNA integrity of human spermatozoa and activity of seminal creatine kinase (2020), Andrologia, 52, e13564 .
[Zou 2017] Zou, L.; Su, W.; Wang, M.; Huang, W.; Zhao, H.; Zhang, E.; Jin, J.; Xu, H.; Xiao, F. Characterization of a functional recombinant human creatine kinase-MB isoenzyme prepared by tandem affinity purification from Escherichia coli (2017), Appl. Microbiol. Biotechnol., 101, 5639-5644 .
[Cheng 2020] Cheng, Y.; Li, R.; Lin, Z.; Chen, F.; Dai, J.; Zhu, Z.; Chen, L.; Zhao, Y. Structure-activity relationship analysis of dammarane-type natural products as muscle-type creatine kinase activators (2020), Bioorg. Med. Chem. Lett., 30, 127364 .
[Wu 2018] Wu, Q.Y.; Wei, F.; Zhu, Y.Y.; Tong, Y.X.; Cao, J.; Zhou, P.; Li, Z.Y.; Zeng, L.Y.; Li, F.; Wang, X.Y.; Xu, K.L. Roles of amino acid residues H66 and D326 in the creatine kinase activity and structural stability (2018), Int. J. Biol. Macromol., 107, 512-520 .
[Clarke 2019] Clarke, W.T.; Peterzan, M.A.; Rayner, J.J.; Sayeed, R.A.; Petrou, M.; Krasopoulos, G.; Lake, H.A.; Raman, B.; Watson, W.D.; Cox, P.; Hundertmark, M.J.; Apps, A.P.; Lygate, C.A.; Neubauer, S.; Rider, O.J.; Rodgers, C.T. Localized rest and stress human cardiac creatine kinase reaction kinetics at 3T (2019), NMR Biomed., 32, e4085 .